Curated chemical-gene interactions, Comparative Toxicogenomics Database
Organism: organism not stated

The compound results in decreased activity of protein:
- HRH2 (PMID 8123956)

Interactions in context:
- the compound binds to and results in decreased activity of HRH2 protein (PMID 10353594, 10685739, 10780873)

Compound: Famotidine (MeSH D015738)
